# High-throughput cluster 382
Organism: Saccharomyces cerevisiae S288C
Source: YHTP2008, clusters from affinity purification and mass spectrometry

Subunits:
- SAC3
- THP1

Related known complex: Thp1p-Sac3p complex